Biosynthesis of xenoamicin A, xenoamicin B in Xenorhabdus doucetiae

Organism: Xenorhabdus doucetiae (NCBI taxon 351671)
Biosynthetic class: NRPS, Type I
Locus: FO704550.1, positions 2329335-2435321. Evidence linking the locus to the compound: Knock-out studies; Gene expression correlated with compound production
Annotation: completeness complete, quality questionable.

Compounds
- xenoamicin A: C64H109N13O15, 1299.8166 Da; SMILES O=C(N[C@H](C(N[C@H](C(C)C)C(N[C@@H](C(C)C)C(N[C@H](C)C(NCCC1=O)=O)=O)=O)=O)C(C)C)[C@@H]([C@H](OC([C@@H](NC([C@@H]2N1CCC2)=O)C(C)C)=O)C)NC([C@H]([C@H](C)CC)NC([C@@H](CC(C)C)NC([C@H](C(C)C)NC([C@@H](C)NC([C@H]3N(C(CCC)=O)CCC3)=O)=O)=O)=O)=O; bioactivity: antiparasidal, antiplasmodial
- xenoamicin B: C65H111N13O15, 1313.8323 Da; SMILES O=C(N[C@H](C(N[C@H]([C@H](C)CC)C(N[C@@H](C(C)C)C(N[C@H](C)C(NCCC1=O)=O)=O)=O)=O)C(C)C)[C@@H]([C@H](OC([C@@H](NC([C@@H]2N1CCC2)=O)C(C)C)=O)C)NC([C@H]([C@H](C)CC)NC([C@@H](CC(C)C)NC([C@H](C(C)C)NC([C@@H](C)NC([C@H]3N(C(CCC)=O)CCC3)=O)=O)=O)=O)=O; bioactivity: antiplasmodial

Genes, in cluster order
- XDD1_2270 (CDG17969.1; 146 aa, - strand): conserved exported protein of unknown function
- XDD1_2271 (CDG17970.1; 281 aa, - strand): conserved protein of unknown function
- XDD1_2272 (CDG17971.1; 39 aa, - strand): protein of unknown function
- XDD1_2273 (CDG17972.1; 198 aa, - strand): putative haemolysin co-regulated protein (hcp-like)
- adiC (XDD1_2274, CDG17973.1; 442 aa, - strand): Arginine/agmatine antiporter. predicted role: biosynthetic, additional
- adiA (XDD1_2275, CDG17974.1; 757 aa, - strand): Biodegradative arginine decarboxylase. EC 4.1.1.19
- XDD1_2276 (CDG17975.1; 40 aa, + strand): protein of unknown function
- XDD1_2277 (CDG17976.1; 135 aa, - strand): conserved protein of unknown function
- XDD1_2278 (CDG17977.1; 118 aa, - strand): protein of unknown function
- hol (XDD1_2279, CDG17978.1; 105 aa, + strand): holin
- V (XDD1_2280, CDG17979.1; 131 aa, + strand): Protein P5
- XDD1_2281 (CDG17980.1; 7632 aa, + strand): Putative Ornithine racemase (fragment). predicted role: biosynthetic; domain order Condensation_Starter - AMP-binding - PCP - Condensation_LCL - AMP-binding - PCP - Condensation_Dual - AMP-binding - PCP - Condensation_LCL - AMP-binding - PCP - Condensation_Dual - AMP-binding - PCP - Condensation_LCL - AMP-binding - PCP - Condensation_Dual - AMP-binding - PCP; EC 5.1.1.11, 5.1.1.12
- xabB (XDD1_2282, CDG17981.1; 2242 aa, + strand): Non-ribosomal peptide synthetase. role: scaffold biosynthesis (shown by knock-out); domain order Condensation_LCL - AMP-binding - PCP - Condensation_Dual - AMP-binding - PCP
- XDD1_2283 (CDG17982.1; 4941 aa, + strand): Non-ribosomal peptide synthetase. predicted role: biosynthetic; domain order Condensation_LCL - AMP-binding - PCP - Condensation_Dual - AMP-binding - PCP - Condensation_LCL - AMP-binding - PCP - Condensation_LCL - AMP-binding - PCP - Thioesterase - Thioesterase; EC 6.3.2.26
- XDD1_2284 (CDG17983.1; 559 aa, + strand): Pyridoxal-dependent decarboxylase. predicted role: biosynthetic, additional; domain order Beta_elim_lyase; EC 4.1.1.29
- XDD1_2285 (CDG17984.1; 51 aa, - strand): protein of unknown function
- XDD1_2286 (CDG17985.1; 7310 aa, + strand): Putative Ornithine racemase (fragment). predicted role: biosynthetic; domain order Condensation_Starter - AMP-binding - PCP - Condensation_LCL - AMP-binding - PCP - Condensation_Dual - AMP-binding - PCP - Condensation_LCL - AMP-binding - PCP - Condensation_Dual - AMP-binding - PCP - Condensation_LCL - AMP-binding - PCP - Condensation_Dual - AMP-binding - PCP; EC 5.1.1.11, 5.1.1.12
- XDD1_2287 (CDG17986.1; 2239 aa, + strand): Non-ribosomal peptide synthetase. predicted role: biosynthetic; domain order Condensation_LCL - AMP-binding - PCP - Condensation_Dual - AMP-binding - PCP
- XDD1_2288 (CDG17987.1; 4960 aa, + strand): Putative Ornithine racemase (fragment). predicted role: biosynthetic; domain order Condensation_LCL - AMP-binding - PCP - Condensation_Dual - AMP-binding - PCP - Condensation_Dual - AMP-binding - PCP - Condensation_Dual - AMP-binding - PCP - Thioesterase - Thioesterase; EC 5.1.1.12, 5.1.1.11
- XDD1_2289 (CDG17988.1; 550 aa, + strand): Pyridoxal-dependent decarboxylase. predicted role: biosynthetic, additional; domain order Aminotran_5; EC 4.1.1.29
- XDD1_2290 (CDG17989.1; 360 aa, - strand): conserved protein of unknown function. predicted role: biosynthetic, additional
- frmA (XDD1_2291, CDG17990.1; 369 aa, + strand): S-(hydroxymethyl)glutathione dehydrogenase. predicted role: biosynthetic, additional; domain order PKS_ER; EC 1.1.1.1, 1.1.1.284, 1.1.1.-
- XDD1_2292 (CDG17991.1; 270 aa, - strand): protein of unknown function
- XDD1_2293 (CDG17992.1; 557 aa, + strand): ABC transporter ATP-binding protein. predicted role: transport

References: PMID 24203528